Reaction: alpha-D-Gal-(1->4)-beta-D-Gal-(1<->1')-Cer(d18:1(4E)) (MNXM1104230) + H2O (WATER) = aldehydo-D-galactose (MNXM162496) + a cerebroside (MNXM96917)
Not balanced or not checked.
Compounds:
- alpha-D-Gal-(1->4)-beta-D-Gal-(1<->1')-Cer(d18:1(4E)) (MNXM1104230; chebi:143595), C31H56NO13*, charge 0, SMILES [*]C(=O)N[C@@H](CO[C@@H]1O[C@H](CO)[C@H](O[C@H]2O[C@H](CO)[C@H](O)[C@H](O)[C@H]2O)[C@H](O)[C@H]1O)[C@H](O)/C=C/CCCCCCCCCCCCC
- H2O (WATER; mnx:WATER), H2O, charge 0, SMILES [H]O[H]
- aldehydo-D-galactose (MNXM162496; chebi:17118), C6H12O6, charge 0, SMILES O=C[C@H](O)[C@@H](O)[C@@H](O)[C@H](O)CO
- a cerebroside (MNXM96917; metacycM:Cerebrosides), C10H17NO8*2, charge 0, SMILES [*]C(=O)N[C@@H](CO[C@@H]1O[C@H](CO)C(O)[C@H](O)[C@H]1O)[C@@H]([*])O

The same reaction in each source database:
- ModelSEED: H2O + Digalactosylceramide = Galactose + Cerebroside

Names: alpha-galactosidase, putative / melibiase, putative / alpha-D-galactoside galactohydrolase, putative; Digalactosylceramide galactohydrolase; R_R04019_c; alpha-galactosidase
EC numbers: 3.2.1.22 (alpha-galactosidase)
Source identifiers: ModelSEED rxn02822
MetaNetX MNXR134406
